Reaction: NADH + H+ + 5beta-Androstane-17beta-ol-3-one <-> NAD+ + Androstanediol (SABIO-RK)

Mus musculus: 3beta-hydroxy-Delta5-steroid dehydrogenase (EC 1.1.1.145), Hsd3b1 (P24815). Source: Enzyme characteristics of two distinct forms of mouse 3 beta-hydroxysteroid dehydrogenase/delta 5-delta 4-isomerase complementary deoxyribonucleic acids expressed in COS-1 cells (PMID 8477648).
  - Androstanediol + NAD+ => H+ + NADH + 5beta-Androstane-17beta-ol-3-one; recombinant; pH 7.4; Km(Androstanediol) 1.6e-07 ± 3e-08 M, Vmax/Km(Androstanediol) 0.3833 l g^-1 s^-1, Vmax 6e-08 ± 5e-09 mol s^-1 g^-1, concentration(NAD+) 0.0005 M
  - 5beta-Androstane-17beta-ol-3-one + H+ + NADH => NAD+ + Androstanediol; recombinant; pH 7.4; Vmax/Km(5beta-Androstane-17beta-ol-3-one) 0.04 l g^-1 s^-1, Vmax 2.2e-07 ± 2.5e-08 mol s^-1 g^-1, concentration(NADH) 0.0005 M, Km(5beta-Androstane-17beta-ol-3-one) 5.5e-06 ± 2.1e-06 M
Mus musculus: 3beta-hydroxy-Delta5-steroid dehydrogenase (EC 1.1.1.145), Hsd3b3 (P26150). Source: Enzyme characteristics of two distinct forms of mouse 3 beta-hydroxysteroid dehydrogenase/delta 5-delta 4-isomerase complementary deoxyribonucleic acids expressed in COS-1 cells (PMID 8477648).
  - Androstanediol + NAD+ => 5beta-Androstane-17beta-ol-3-one + NADH + H+; recombinant; pH 7.4; concentration(NAD+) 0.0005 M, Vmax/Km(Androstanediol) 0.008333 l g^-1 s^-1, Vmax 3.667e-09 ± 5e-10 mol s^-1 g^-1, Km(Androstanediol) 4.6e-07 ± 1.2e-07 M
  - 5beta-Androstane-17beta-ol-3-one + H+ + NADH => Androstanediol + NAD+; recombinant; pH 7.4; Vmax 2.333e-08 ± 1.667e-09 mol s^-1 g^-1, concentration(NADH) 0.0005 M, Vmax/Km(5beta-Androstane-17beta-ol-3-one) 0.003333 l g^-1 s^-1, Km(5beta-Androstane-17beta-ol-3-one) 6.8e-06 ± 1.6e-06 M